Pathway figure: Hypoxia induces 5o8G tRF modification, inhibits WNT5A and CASP3 expression, activates the BMPR2-ROS pathway, and promotes PASMCs proliferation and apoptosis resistance [131]
Paper: Hypoxic microenvironment and pulmonary hypertension. Tiantian Mu, et al. Respir Res. 2025 Dec 19;27(NA). PMC12828994, F10
Automatic matches of the figure's words to Homo sapiens gene names (unchecked): BMPR2, WNT5A, CASP3, AGO2

Caption: Hypoxia induces 5o8G tRF modification, inhibits WNT5A and CASP3 expression, activates the BMPR2-ROS pathway, and promotes PASMCs proliferation and apoptosis resistance [131]. Copyright 2024 Lippincott Williams and Wilkins Ltd
